GYG1: innate immunity interactions
Curated in InnateDB. Organism: Homo sapiens.

- ZFP41 interacts with GYG1 (physical association). anti tag coimmunoprecipitation, epithelial cell, embryonic kidney cell line, PMID 26186194